(3R)-hydroxy-all-cis-9,12,15,18,21-tetracosapentaenoyl-CoA (cpd32747) in ModelSEED biochemistry

formula C45H68N7O18P3S, charge -4, mass 1120.05; SMILES CC/C=C\C/C=C\C/C=C\C/C=C\C/C=C\CCCCC[C@@H](O)CC(=O)SCCNC(=O)CCNC(=O)[C@H](O)C(C)(C)COP(=O)([O-])OP(=O)([O-])OC[C@H]1O[C@@H](n2cnc3c(N)ncnc32)[C@H](O)[C@@H]1OP(=O)([O-])[O-]; InChIKey DRQAURCKCKDINZ-KPYXOPPTSA-J

Synonyms: (3R)-hydroxy-(9Z,12Z,15Z,18Z,21Z)-tetracosapentaenoyl-CoA; (3R)-hydroxy-tetracosapentaenoyl-CoA; (3R,9Z,12Z,15Z,18Z,21Z)-3-hydroxytetracosa-9,12,15,18,21-pentaenoyl-CoA; (3R,9Z,12Z,15Z,18Z,21Z)-3-hydroxytetracosapentaenoyl-CoA; (3R,9Z,12Z,15Z,18Z,21Z)-3-hydroxytetracosapentaenoyl-coenzyme A(4-); (R)-3-OH-C24:5(omega-3)-CoA(4-); 3'-phosphonatoadenosine 5'-{3-[(3R)-3-hydroxy-4-({3-[(2-{[(3R,9Z,12Z,15Z,18Z,21Z)-3-hydroxytetracosa-9,12,15,18,21-pentaenoyl]sulfanyl}ethyl)amino]-3-oxopropyl}amino)-2,2-dimethyl-4-oxobutyl] diphosphate}; D-3-hydroxy-(9Z,12Z,15Z,18Z,21Z)-tetracosapentaenoyl-CoA(4-)

MetaCyc CPD-17382; ChEBI 76462

Consumed in:
- NADP + (3R)-hydroxy-all-cis-9,12,15,18,21-tetracosapentaenoyl-CoA <=> NADPH + H+ + (9Z,12Z,15Z,18Z,21Z)-3-oxotetracosa-9,12,15,18,21-pentaenoyl-CoA (rxn46523)
- (3R)-hydroxy-all-cis-9,12,15,18,21-tetracosapentaenoyl-CoA <=> H2O + (2E,9Z,12Z,15Z,18Z,21Z)-tetracosahexaenoyl-CoA (rxn48270)